hASC-1 complex

Organism: Homo sapiens

Subunits:
Activating signal cointegrator 1 complex subunit 1 (ASCC1, UniProt Q8N9N2). Enhances NF-kappa-B, SRF and AP1 transactivation. In cells responding to gastrin-activated paracrine signals, it is involved in the induction of SERPINB2 expression by gastrin.
Activating signal cointegrator 1 complex subunit 2 (ASCC2, UniProt Q9H1I8). Enhances NF-kappa-B, SRF and AP1 transactivation.
Activating signal cointegrator 1 complex subunit 3 (ASCC3, UniProt Q8N3C0), EC 3.6.4.12. 3'-5' DNA helicase involved in repair of alkylated DNA. Promotes DNA unwinding to generate single-stranded substrate needed for ALKHB3, enabling ALKHB3 to process alkylated N3-methylcytosine (3mC) within double-stranded regions. Enhances NF-kappa-B, SRF and AP1 transactivation.
Activating signal cointegrator 1 (TRIP4, UniProt Q15650). Transcription coactivator which associates with nuclear receptors, transcriptional coactivators including EP300, CREBBP and NCOA1, and basal transcription factors like TBP and TFIIA to facilitate nuclear receptors-mediated transcription. May thereby play an important role in establishing distinct coactivator complexes under different cellular conditions. Plays a role in thyroid hormone receptor and estrogen receptor transactivation (PubMed:10454579, PubMed:25219498). Also involved in androgen receptor transactivation (By similarity). Plays a pivotal role in the transactivation of NF-kappa-B, SRF and AP1. Acts as a mediator of transrepression between nuclear receptor and either AP1 or NF-kappa-B (PubMed:12077347).